One subsystem of OptFlux repository model iAbaylyiV4, a genome-scale metabolic model of Acinetobacter baylyi ADP1: 1 reaction and 1 gene.
The model file names no subsystems; reactions are grouped by the subsystem or pathway that their identifiers have in BiGG, VMH, KEGG or MetaCyc, so a group may be only a fragment of its pathway.

- trans, trans-farnesyl diphosphate + 8 delta3-isopentenyl-pp => undecaprenyl diphosphate + 8 pyrophosphate in the cytosol. undecaprenyl pyrophosphate synthetase, encoded by uppS.

Subsystem: rubber biosynthesis